YdcR regulon
Shewanella baltica OS155, RegPrecise 3

Regulator family: GntR/MocR
Regulator locus tag: Sbal_0915
Regulog: YdcR - Shewanellaceae
Regulator type: Transcription factor
Size: 2 genes in 1 operons
Method: comparative genomics reconstruction; positions are relative to the first gene's start codon

Regulated operons:
- PF01654-PF02322. Site: ATCTGTTATAGCTCA-(9)-TTCTGTGTCTGTTAT at -159 (score 8.8). Genes: PF01654 (Sbal_0914): Cytochrome d ubiquinol oxidase subunit I (EC 1.10.3.-); PF02322 (Sbal_0913): Cytochrome d ubiquinol oxidase subunit II (EC 1.10.3.-).
